YFT2, Yft2p (Saccharomyces cerevisiae S288c)
============================================

Lipid-related gene in the LIPID MAPS Proteome Database (LMP007225). Gene ID 851917. UniProt Q06676.

Synonyms: FIT2A
Alternate names: Yft2p
Similarity: Belongs to the FIT family. {ECO:0000305}.
Subcellular Location: Membrane; Multi-pass membrane protein.
GO process: phospholipid biosynthetic process (IMP)
GO component: integral component of membrane (IEA)
Domains: Fat storage-inducing transmembrane protein